Several modulator molecules linked to the signaling of GLP-1 receptor within the PI3K/AKT/mTOR pathway are demonstrated
Caveolae with GLP-1 and NMDA Receptors as Crossfire Points for the Innovative Treatment of Cognitive Dysfunction Associated with Neurodegenerative Diseases. Moeka Nakashima, et al. Molecules. 2024 Aug;29(16). PMC11357136, F2

Several modulator molecules linked to the signaling of GLP-1 receptor within the PI3K/AKT/mTOR pathway are demonstrated. Example molecules known to act on an AMPK/mTOR pathway are also shown. The activation of GLP-1 receptor results in the stimulation of adenylyl cyclase (AC) that transforms adenosine triphosphate (ATP) into 3-5-cyclic adenosine monophosphate (cAMP), which then activates the cAMP-dependent protein kinase (PKA) as well as the following AMPK for the modification of autophagy/mitophagy. Some example factors including fasting, starvation, and/or metformin known to act on the autophagy/mitophagy signaling are also shown. Note that some critical pathways such as that for insulin induction have been omitted for clarity. Arrowhead means stimulation whereas hammerhead represents inhibition. Abbreviation: GLP-1, glucagon-like peptide-1; AMPK, adenosine monophosphate-activated protein kinase; mTOR, mammalian/mechanistic target of rapamycin; PI3K, phosphoinositide-3 kinase; PKA, protein kinase A; PTEN, phosphatase and tensin homologue deleted on chromosome 10

Possible Homo sapiens genes, matched automatically to the figure's text: NGF, PDK1, PTEN, RICTOR, ULK1
